CTP biosynthesis via de novo pathway in Saccharolobus islandicus (strain Y.G.57.14 / Yellowstone #1) (Sulfolobus islandicus)

Class: Pyrimidine metabolism

Sub-pathway: UDP from UMP (UMPK route)
Step 1 of 1: Uridylate kinase, gene pyrH (YG5714_1232), UniProt C3NDV9, EC 2.7.4.22
  UMP + ATP = UDP + ADP [RHEA:24400]
  Regulation: Inhibited by UTP.
  Location: Cytoplasm
  Evidence for the pathway: by sequence model
